RHEA:51744: lipid A + a 1,2-diacyl-sn-glycero-3-phosphoethanolamine + H(+) = lipid A 1-(2-aminoethyl diphosphate) + a 1,2-diacyl-sn-glycerol

Left side:
- lipid A [lipid A(4−)]: CHEBI:58712; formula C12H18N2O15P2R4, charge -4; SMILES *N[C@H]1[C@H](OC[C@H]2O[C@H](OP(=O)([O-])[O-])[C@H](N*)[C@@H](O*)[C@@H]2O)O[C@H](CO)[C@@H](OP(=O)([O-])[O-])[C@@H]1O*
- a 1,2-diacyl-sn-glycero-3-phosphoethanolamine [1,2-diacyl-sn-glycero-3-phosphoethanolamine zwitterion]: CHEBI:64612; formula C7H12NO8PR2, charge 0; SMILES [1*]C(=O)OC[C@H](COP(=O)([O-])OCC[NH3+])OC([2*])=O
- H(+) [hydron]: CHEBI:15378; formula H, charge 1; SMILES [H+]
Right side:
- lipid A 1-(2-aminoethyl diphosphate) [lipid A 1-(2-aminoethyl diphosphate) oxoanion]: CHEBI:134351; formula C14H25N3O18P3R4, charge -3; SMILES *N[C@H]1[C@H](OC[C@H]2O[C@H](OP(=O)([O-])OP(=O)([O-])OCC[NH3+])[C@H](N*)[C@@H](O*)[C@@H]2O)O[C@H](CO)[C@@H](OP(=O)([O-])[O-])[C@@H]1O*
- a 1,2-diacyl-sn-glycerol [1,2-diacyl-sn-glycerol]: CHEBI:17815; formula C5H6O5R2, charge 0; SMILES [1*]C(=O)OC[C@H](CO)OC([2*])=O
Reaction SMILES (left to right): *N[C@H]1[C@H](OC[C@H]2O[C@H](OP(=O)([O-])[O-])[C@H](N*)[C@@H](O*)[C@@H]2O)O[C@H](CO)[C@@H](OP(=O)([O-])[O-])[C@@H]1O*.[1*]C(=O)OC[C@H](COP(=O)([O-])OCC[NH3+])OC([2*])=O.[H+]>>*N[C@H]1[C@H](OC[C@H]2O[C@H](OP(=O)([O-])OP(=O)([O-])OCC[NH3+])[C@H](N*)[C@@H](O*)[C@@H]2O)O[C@H](CO)[C@@H](OP(=O)([O-])[O-])[C@@H]1O*.[1*]C(=O)OC[C@H](CO)OC([2*])=O
Status: approved, chemically balanced.
General form of 1 reaction(s):
- lipid A (E. coli) + a 1,2-diacyl-sn-glycero-3-phosphoethanolamine + H(+) = lipid A hexaacyl 1-(2-aminoethyl diphosphate) (E. coli) + a 1,2-diacyl-sn-glycerol (RHEA:46896)

Literature: PMID:23192031, PMID:23810904, PMID:20384697
